Apelin signaling pathway with differentially expressed proteins (DEPs)
Proteomic Analysis of Biomarkers Predicting Treatment Response in Patients with Head and Neck Cancers. Emeshaw Damtew Zebene, et al. Int J Mol Sci. 2024 Dec;25(23). PMC11641594, F7

Apelin signaling pathway with differentially expressed proteins (DEPs). The up-regulated DEPs are highlighted in a red color and the down-regulated DEPS are highlighted in a green color

Candidate Homo sapiens genes, from OCR of the figure and alias matching: NOTCH3, PDE3B, KLF2, SMAD4, SMAD3
